MNXR116279: acyl-homoserine-lactone synthase

Reaction: S-methyl-5'-thioadenosine + H(+) + a soluble [acyl-carrier protein] + HAI-1 = S-adenosyl-L-methionine + O-(S-3R-hydroxybutanoylpantetheine-4'-phosphoryl)-L-serine residue
Mass and charge balanced.
EC numbers: 2.3.1.184 (acyl-homoserine-lactone synthase)

The same reaction in each source database:
- MetaCyc RXN-10026: S-adenosyl-L-methionine + a (3R)-3-hydroxybutanoyl-[acp] = a soluble [acyl-carrier protein] + S-methyl-5'-thioadenosine + HAI-1 + H+
